Reaction: UDPglucose <-> UDPgalactose (SABIO-RK)

Arabidopsis thaliana: UDP-glucose 4-epimerase (EC 5.1.3.2), UGE1 (Q42605). Source: Distinct properties of the five UDP-D-glucose/UDP-D-galactose 4-epimerase isoforms of Arabidopsis thaliana (PMID 16644739).
  UDPgalactose => UDPglucose; cofactor NAD+; rate law Michaelis-Menten; recombinant; pH 7.4, 25 °C; Km(UDPgalactose) 0.00019 ± 2e-05 M, kcat 24 ± 0.82 s^-1, kcat/Km(UDPgalactose) 1.26e+05 M^-1 s^-1, concentration(unknown compound) 1.1e-09 M, concentration(NAD+) 0.0001 M, concentration(UDPgalactose) 5e-05 to 0.0025 M
  UDPglucose => UDPgalactose; cofactor NAD+; recombinant; pH 7.4, 25 °C; Km(UDPglucose) 0.00076 M, kcat 32 s^-1, Keq 0.33, concentration(NAD+) 0.0001 M, concentration(UDPglucose) 0.005 to 0.009 M
Arabidopsis thaliana: UDP-glucose 4-epimerase (EC 5.1.3.2), UGE3 (Q8LDN8). Source: Distinct properties of the five UDP-D-glucose/UDP-D-galactose 4-epimerase isoforms of Arabidopsis thaliana (PMID 16644739).
  UDPgalactose => UDPglucose; cofactor NAD+; rate law Michaelis-Menten; recombinant; pH 7.4, 25 °C; kcat/Km(UDPgalactose) 3e+05 M^-1 s^-1, kcat 66 ± 1.7 s^-1, concentration(UDPgalactose) 5e-05 to 0.0025 M, concentration(unknown compound) 6.4e-10 M, concentration(NAD+) 0.0001 M, Km(UDPgalactose) 0.00022 ± 2.1e-05 M
  UDPglucose => UDPgalactose; cofactor NAD+; recombinant; pH 7.4, 25 °C; Keq 0.33, Km(UDPglucose) 0.00019 M, concentration(UDPglucose) 0.005 to 0.009 M, kcat 19 s^-1, concentration(NAD+) 0.0001 M
Arabidopsis thaliana: UDP-glucose 4-epimerase (EC 5.1.3.2), UGE4 (Q9C7W7). Source: Distinct properties of the five UDP-D-glucose/UDP-D-galactose 4-epimerase isoforms of Arabidopsis thaliana (PMID 16644739).
  UDPgalactose => UDPglucose; cofactor NAD+; rate law Michaelis-Menten; recombinant; pH 7.4, 25 °C; concentration(UDPgalactose) 5e-05 to 0.0025 M, concentration(NAD+) 0.0001 M, concentration(unknown compound) 3.4e-09 M, Km(UDPgalactose) 0.00023 ± 1.9e-05 M, kcat 34 ± 0.69 s^-1, kcat/Km(UDPgalactose) 1.48e+05 M^-1 s^-1
  UDPglucose => UDPgalactose; cofactor NAD+; recombinant; pH 7.4, 25 °C; concentration(UDPglucose) 0.005 to 0.009 M, Km(UDPglucose) 0.00056 M, Keq 0.33, kcat 28 s^-1, concentration(NAD+) 0.0001 M
Arabidopsis thaliana: UDP-glucose 4-epimerase (EC 5.1.3.2), UGE5 (Q9SN58). Source: Distinct properties of the five UDP-D-glucose/UDP-D-galactose 4-epimerase isoforms of Arabidopsis thaliana (PMID 16644739).
  UDPgalactose => UDPglucose; cofactor NAD+; rate law Michaelis-Menten; recombinant; pH 7.4, 25 °C; concentration(unknown compound) 1.4e-10 M, concentration(NAD+) 0.0001 M, Km(UDPgalactose) 0.00017 ± 2.6e-05 M, kcat 128 ± 3.86 s^-1, concentration(UDPgalactose) 5e-05 to 0.0025 M, kcat/Km(UDPgalactose) 7.53e+05 M^-1 s^-1
  UDPglucose => UDPgalactose; cofactor NAD+; recombinant; pH 7.4, 25 °C; Km(UDPglucose) 0.00013 M, concentration(UDPglucose) 0.005 to 0.009 M, concentration(NAD+) 0.0001 M, kcat 33 s^-1, Keq 0.33
Arabidopsis thaliana: UDP-glucose 4-epimerase (EC 5.1.3.2), UGE2 (Q9T0A7). Source: Distinct properties of the five UDP-D-glucose/UDP-D-galactose 4-epimerase isoforms of Arabidopsis thaliana (PMID 16644739).
  UDPgalactose => UDPglucose; cofactor NAD+; rate law Michaelis-Menten; recombinant; pH 7.4, 25 °C; concentration(UDPgalactose) 5e-05 to 0.0025 M, kcat 101 ± 1.5 s^-1, Km(UDPgalactose) 0.00013 ± 7e-06 M, concentration(NAD+) 0.0001 M, kcat/Km(UDPgalactose) 7.77e+05 M^-1 s^-1, concentration(unknown compound) 4.8e-10 M
  UDPglucose => UDPgalactose; cofactor NAD+; recombinant; pH 7.4, 25 °C; concentration(UDPglucose) 0.005 to 0.009 M, concentration(NAD+) 0.0001 M, Keq 0.33, Km(UDPglucose) 9e-05 M, kcat 24 s^-1
Bos taurus: UDP-glucose 4-epimerase (EC 5.1.3.2).
  UDPgalactose => UDPglucose; pH 8.7, 22 °C; concentration(NAD+) 0.001 M, Km(UDPgalactose) 2.5e-05 M, concentration(UDPgalactose) 0 to 0.01 M
  UDPglucose => UDPgalactose; pH 8.7, 22 °C; concentration(unknown compound) 1.417e-05 katal l^-1, concentration(UDPglucose) 0 to 0.01 M, concentration(NAD+) 0.001 M, Km(UDPglucose) 0.0002 M
  UDPgalactose => UDPglucose; pH 8.7, 35 °C; concentration(NAD+) 0 to 0.002 M, concentration(UDPgalactose) 0.0004 to 0.08 M, Km(NAD+) 0.0007 M
  UDPgalactose => UDPglucose; rate law Michaelis-Menten; recombinant; pH 8.5, 24 °C; Km(UDPgalactose) 1.7e-05 ± 1e-06 M, concentration(UDPgalactose) 0 to 0.0005 M, Vmax 0.0011 ± 0.00015 mol s^-1 g^-1, Keq 2.7 ± 0.1
  UDPgalactose => UDPglucose; rate law Michaelis-Menten; recombinant; pH 8.5, 24 °C; Km(UDPgalactose) 8.3e-06 ± 1e-06 M, Vmax 0.0035 ± 0.00075 mol s^-1 g^-1, concentration(UDPgalactose) 0 to 0.0005 M, Keq 3.4 ± 0.4
  UDPgalactose => UDPglucose; rate law Michaelis-Menten; recombinant; pH 8.5, 24 °C; concentration(UDPgalactose) 0.0005 M, Vmax 0.0011 ± 0.00015 mol s^-1 g^-1, Km(NAD+) 2.7e-07 ± 3e-08 M, concentration(NAD+) 0 to 0.001 M
  UDPgalactose => UDPglucose; rate law Michaelis-Menten; recombinant; pH 8.5, 24 °C; Km(NAD+) 2.8e-07 ± 5e-08 M, concentration(UDPgalactose) 0.0005 M, concentration(NAD+) 0 to 0.001 M, Vmax 0.0035 ± 0.00075 mol s^-1 g^-1
  UDPgalactose => UDPglucose; rate law Michaelis-Menten; recombinant; pH 8.5, 24 °C; concentration(NAD+) 0 to 0.001 M, Km(NAD+) 2.9e-07 ± 5e-08 M, concentration(UDPgalactose) 0.0005 M
Bos taurus: UDP-glucose 4-epimerase (EC 5.1.3.2). Source: Inhibition and inactivation of bovine mammary and liver UDP-galactose-4-epimerases (PMID 191453).
  UDPglucose => UDPgalactose; tissue mammary gland; Kd(UDPglucose) 2.8e-07 M
  UDPglucose => UDPgalactose; tissue liver; Kd(UDPglucose) 2.5e-07 M
  UDPgalactose => UDPglucose; tissue mammary gland; Kd(UDPgalactose) 4.5e-07 M, concentration(UDPgalactose) 0 to 7.5e-07 M
  UDPgalactose => UDPglucose; tissue liver; Kd(UDPgalactose) 5.7e-07 M, concentration(UDPgalactose) 0 to 7.5e-07 M
Escherichia coli: UDP-glucose 4-epimerase (EC 5.1.3.2).
  UDPglucose => UDPgalactose; rate law Michaelis-Menten; pH 8.5, 27 °C; Km(UDPgalactose) 0.00016 M, kcat 500 s^-1, Keq 3.5 ± 0.1, concentration(unknown compound) 2.7e-10 M, concentration(UDPgalactose) 2.5e-05 to 0.00025 M
Escherichia coli: UDP-glucose 4-epimerase (EC 5.1.3.2), galE (P09147). Source: Structural analysis of the Y299C mutant of Escherichia coli UDP-galactose 4-epimerase. Teaching an old dog new tricks (PMID 12019271).
  UDPgalactose => UDPglucose; pH 8.7, 37 °C; concentration(unknown compound) 8e-06 to 0.0004 mg/ml, concentration(UDPgalactose) 0.00041 M, kcat 23.9 ± 11 s^-1
  UDPgalactose => UDPglucose; kcat 5.1 ± 1.6 s^-1, concentration(Enzyme) 8e-06 to 0.0004 mg/ml, concentration(UDPgalactose) 0.00041 M
Escherichia coli: UDP-glucose 4-epimerase (EC 5.1.3.2), galE (P09147). Source: Competitive inhibition and substrate activity of uridine diphosphate 6-deoxygalactose for Escherichia coli uridine diphosphate galactose 4-epimerase (PMID 4578944).
  UDPgalactose => UDPglucose; inhibited by UDP-6-deoxygalactose; rate law Competitive inhibition; pH 8.7, 25 °C; Ki(UDP-6-deoxygalactose) 0.0013 M, concentration(UDP-6-deoxygalactose) 0.001 to 0.003 M
  UDPgalactose => UDPglucose; rate law Michaelis-Menten; pH 8.7, 25 °C; concentration(UDPgalactose) 5e-05 to 0.00035 M, Km(UDPgalactose) 0.00013 M
Homo sapiens: UDP-glucose 4-epimerase (EC 5.1.3.2), GALE (Q14376). Source: An inhibitor of the human UDP-GlcNAc 4-epimerase identified from a uridine-based  library: a strategy to inhibit O-linked glycosylation (PMID 11841944).
  UDPgalactose => UDPglucose; rate law Michaelis-Menten; recombinant; pH 8.5; concentration(UDPgalactose) 7.8e-06 to 0.001 M, Km(UDPgalactose) 0.00014 ± 7e-06 M, Vmax 8.333e-09 katal l^-1
  UDPgalactose => UDPglucose; inhibited by 6-Bromo-2-hydroxy-1-naphthalenecarboxaldehyde-O-uridine-oxime; rate law Competitive inhibition; recombinant; pH 8.5; Ki(6-Bromo-2-hydroxy-1-naphthalenecarboxaldehyde-O-uridine-oxime) 1.1e-05 ± 6e-07 M, Km(UDPgalactose) 0.00014 ± 7e-06 M, concentration(UDPgalactose) 7.8e-06 to 0.001 M, concentration(6-Bromo-2-hydroxy-1-naphthalenecarboxaldehyde-O-uridine-oxime) 0 to 0.0002 M, Vmax 8.333e-09 katal l^-1
Homo sapiens: UDP-glucose 4-epimerase (EC 5.1.3.2), GALE (Q14376). Source: Structural analysis of the Y299C mutant of Escherichia coli UDP-galactose 4-epimerase. Teaching an old dog new tricks (PMID 12019271).
  UDPgalactose => UDPglucose; pH 8.7, 37 °C; concentration(UDPgalactose) 0.00041 M, concentration(unknown compound) 8e-06 to 0.0004 mg/ml, kcat 33.8 ± 11.2 s^-1
Homo sapiens: UDP-glucose 4-epimerase (EC 5.1.3.2), GALE (Q14376). Source: Functional analysis of disease-causing mutations in human UDP-galactose 4-epimerase (PMID 16302980).
  UDPgalactose => UDPglucose; rate law Michaelis-Menten; recombinant; pH 8.8, 37 °C; Km(UDPgalactose) 6.9e-05 ± 1.2e-05 M, kcat/Km(UDPgalactose) 5.2e+05 ± 7.2e+04 M^-1 s^-1, kcat 36 ± 1.4 s^-1, concentration(UDPgalactose) 0 to 0.001 M, concentration(unknown compound) 2.6e-09 M
  UDPgalactose => UDPglucose; Km(UDPgalactose) 8.2e-05 ± 1.5e-05 M, kcat 32 ± 1.3 s^-1, kcat/Km(UDPgalactose) 3.9e+05 ± 5.9e+04 M^-1 s^-1, concentration(Enzyme) 2e-09 to 3.3e-07 M
  UDPgalactose => UDPglucose; concentration(Enzyme) 2e-09 to 3.3e-07 M, Km(UDPgalactose) 9.3e-05 ± 2.4e-05 M, kcat 0.046 ± 0.0028 s^-1, kcat/Km(UDPgalactose) 500 ± 11 M^-1 s^-1
  UDPgalactose => UDPglucose; kcat 1.1 ± 0.088 s^-1, concentration(Enzyme) 2e-09 to 3.3e-07 M, Km(UDPgalactose) 0.00016 ± 3.8e-05 M, kcat/Km(UDPgalactose) 6900 ± 1200 M^-1 s^-1
  UDPgalactose => UDPglucose; Km(UDPgalactose) 0.00014 ± 2.1e-05 M, concentration(Enzyme) 2e-09 to 3.3e-07 M, kcat/Km(UDPgalactose) 3.6e+04 ± 4000 M^-1 s^-1, kcat 5 ± 0.23 s^-1
  UDPgalactose => UDPglucose; kcat 11 ± 1.2 s^-1, concentration(Enzyme) 2e-09 to 3.3e-07 M, Km(UDPgalactose) 9.7e-05 ± 4e-05 M, kcat/Km(UDPgalactose) 1.1e+05 ± 3.5e+04 M^-1 s^-1
  UDPgalactose => UDPglucose; Km(UDPgalactose) 6.6e-05 ± 1.5e-05 M, kcat/Km(UDPgalactose) 7.8e+04 ± 1.5e+04 M^-1 s^-1, kcat 5.1 ± 0.29 s^-1, concentration(Enzyme) 2e-09 to 3.3e-07 M
  UDPgalactose => UDPglucose; Km(UDPgalactose) 3.5e-05 ± 1.1e-05 M, kcat 5.8 ± 0.36 s^-1, concentration(Enzyme) 2e-09 to 3.3e-07 M, kcat/Km(UDPgalactose) 1.7e+05 ± 4.6e+04 M^-1 s^-1
  UDPgalactose => UDPglucose; Km(UDPgalactose) 7.8e-05 ± 1.3e-05 M, kcat/Km(UDPgalactose) 3.9e+05 ± 5.3e+04 M^-1 s^-1, concentration(Enzyme) 2e-09 to 3.3e-07 M, kcat 30 ± 1.3 s^-1
  UDPgalactose => UDPglucose; kcat/Km(UDPgalactose) 1.5e+05 ± 1.4e+04 M^-1 s^-1, kcat 15 ± 0.48 s^-1, concentration(Enzyme) 2e-09 to 3.3e-07 M, Km(UDPgalactose) 9.9e-05 ± 1.2e-05 M
Streptococcus thermophilus: UDP-glucose 4-epimerase (EC 5.1.3.2), galE (P21977). Source: An inhibitor of the human UDP-GlcNAc 4-epimerase identified from a uridine-based  library: a strategy to inhibit O-linked glycosylation (PMID 11841944).
  UDPgalactose => UDPglucose; rate law Michaelis-Menten; pH 8.5; Vmax 1.667e-08 katal l^-1, Km(UDPgalactose) 0.0001 M